Regulator: MLXIP-MLX transcription factor complex
Type: complex
Organism: Homo sapiens
Identifier: SIGNOR-C711
Members: MLX, MLXIP

Targets:
MLXIP-MLX transcription factor complex (complex) increases the expression of TXNIP by transcriptional regulation. PMID 26469830